# predicted N-acetylmannosamine-6-phosphate epimerase (Putative N-acetylmannosamine-6-phosphate 2-epimerase, nanE, UniProt P0A761)

Organism: Escherichia coli K-12
EC: 5.1.3.9

## Function
Involved in catalytic activity. Converts N-acetylmannosamine-6-phosphate (ManNAc-6-P) to N-acetylglucosamine-6-phosphate (GlcNAc-6-P) (Potential).

## Reactions catalysed
N-Acetyl-D-mannosamine 6-phosphate <=> N-Acetyl-D-Glucosamine 6-Phosphate